# Lorundrostat hydrobromide (USAN)
KEGG drug D12774

## Properties
Formula: C24H33N7O2. HBr
Exact mass: 531.1957
Mol weight: 532.48

## Efficacy
Antihypertensive, Aldosterone synthase inhibitor

## Targets
CYP11B2

## Pathways of the targets
Steroid hormone biosynthesis (hsa00140)
Aldosterone synthesis and secretion (hsa04925)

## Classification
Target-based classification of drugs > Enzymes > Oxidoreductases (EC1) > Cytochrome P450 > CYP11B2

## Comment
Treatment of aldosterone dependent cardiorenal conditions such as hypertension, chronic kidney disease and congestive heart failure
Chemical structure group: DG03289

## Cross-references
CAS: 2765632-49-1
PubChem: 497621187
